Organism: Homo sapiens
Source: DisGeNet, disease

Members (11):
BCL11A, CNTNAP2, DPYD, ERF, FOXP2, GRIN2A, KCNA2, NRXN1, PTEN, SETBP1, SHANK3

Category: Language Development Disorders